lipid IVB (cpd26061) in ModelSEED biochemistry

formula C84H156N2O24P2, charge -4, mass 1614.0; SMILES CCCCCCCCCCCCCCCC(=O)O[C@H](CCCCCCCCCCC)CC(=O)N[C@H]1[C@@H](OP(=O)([O-])[O-])O[C@H](CO[C@@H]2O[C@H](CO)[C@@H](OP(=O)([O-])[O-])[C@H](OC(=O)C[C@H](O)CCCCCCCCCCC)[C@H]2NC(=O)C[C@H](O)CCCCCCCCCCC)[C@@H](O)[C@@H]1OC(=O)C[C@H](O)CCCCCCCCCCC; InChIKey AAVXLHPJFCDXQA-HWRCWJQOSA-J

Synonyms: 2-deoxy-6-O-(2-deoxy-3-O-[(3R)-3-hydroxytetradecanoyl]-2-{[(3R)-3-hydroxytetradecanoyl]amino}-4-O-phosphonato-beta-D-glucopyranosyl)-2-{[(3R)-3-(hexadecanoyloxy)tetradecanoyl]amino}-3-O-[(3R)-3-hydroxytetradecanoyl]-1-O-phosphonato-alpha-D-glucopyranose; lipid IVB (E. coli); palmitoylated Lipid IVA

MetaCyc CPD0-1281; ChEBI 87049

Formed in:
- Lipid IV(A) + CPD-17523 <=> 2-Acylglycero-Phosphocholines + lipid IVB (rxn45459)
- Lipid IV(A) + CPD-17523 <=> lipid IVB + a 2-acyl-sn-glycero-3-phosphocholine (rxn52361)
- Lipid IV(A) + 1,2-dipalmitoyl-phosphatidylserine <=> lipid IVB + 2-palmitoyl-sn-glycero-3-phosphoserine (rxn60041)
Consumed in:
- H2O + lipid IVB => H+ + (3R)-hydroxytetradecanoate + 3-O-deacyl-lipid IVB (rxn60162)